Larocque2014 - Clostridium metabolic network reconstruction (BioModels MODEL1407050000): Pantothenate and CoA biosynthesis
Organism: Clostridioides difficile 630
19 reactions.

reaction | equation | compartment | EC | gene rule | PMID
acetate CoA-transferase | acetate + acetoacetyl-CoA -> acetyl-CoA + acetoacetate | cytosol | 2.8.3.8 | - | -
glutaryl-CoA dehydrogenase | glutaryl-CoA + FAD -> FADH2 + glutaconyl-CoA | cytosol | 1.3.99.32 | - | -
N-((R)-pantothenoyl)-L-cysteine carboxy-lyase | N-((R)-pantothenoyl)-L-cysteine <-> CO2 + pantetheine | cytosol | 4.1.1.30 | - | -
ATP:pantetheine 4'-phosphotransferase | ATP + pantetheine -> ADP + 4'-phosphopantetheine | cytosol | 2.7.1.33 | - | -
pantetheine-phosphate adenylyltransferase | ATP + 4'-phosphopantetheine -> diphosphate + dephospho-CoA | cytosol | 2.7.7.3 | - | -
dephospho-CoA kinase | ATP + dephospho-CoA -> CoA + ADP | cytosol | 2.7.1.24 | - | -
2-acetolactate pyruvate-lyase (carboxylating) | 2-acetolactate + CO2 <-> 2 pyruvate | cytosol | 2.2.1.6 | - | -
ATP:N-((R)-pantothenoyl)-L-cysteine 4-phosphotransferase | ATP + N-((R)-pantothenoyl)-L-cysteine -> ADP + R-4'-phosphopantothenoyl-L-cysteine | cytosol | 2.7.1.33 | - | -
phosphopantothenoylcysteine decarboxylase | R-4'-phosphopantothenoyl-L-cysteine -> CO2 + 4'-phosphopantetheine | cytosol | 4.1.1.36 | - | -
3-methyl-2-oxobutanoate hydroxymethyltransferase | H2O + 5,10-methylenetetrahydrofolate + 2-oxoisovalerate -> tetrahydrofolate + 2-dehydropantoate | cytosol | 2.1.2.11 | - | -
2-dehydropantoate formaldehyde-lyase | 2-dehydropantoate <-> formaldehyde + 2-oxoisovalerate | cytosol | 2.1.2.11 | - | -
2-dehydropantoate reductase | H+ + NADPH + 2-dehydropantoate -> NADP+ + (R)-pantoate | cytosol | 1.1.1.169 | - | -
pantoate--beta-alanine ligase | ATP + beta-alanine + (R)-pantoate -> H+ + diphosphate + AMP + (R)-pantothenate | cytosol | 6.3.2.1 | - | -
pantothenate kinase | ATP + (R)-pantothenate -> ADP + D-4'-phosphopantothenate | cytosol | 2.7.1.33 | - | -
D-4'-phosphopantothenate:L-cysteine ligase | ATP + L-cysteine + D-4'-phosphopantothenate -> diphosphate + AMP + R-4'-phosphopantothenoyl-L-cysteine | cytosol | 6.3.2.5 | - | -
phosphopantothenate-cysteine ligase | CTP + L-cysteine + D-4'-phosphopantothenate -> CMP + diphosphate + R-4'-phosphopantothenoyl-L-cysteine | cytosol | 6.3.2.5 | - | -
[acyl-carrier-protein] phosphodiesterase | H2O + holo[acp] -> apo[acp] + 4'-phosphopantetheine | cytosol | 3.1.4.14 | - | -
holo-[acyl-carrier-protein] synthase | CoA + apo[acp] -> adenosine 3',5'-bisphosphate + holo[acp] | cytosol | 2.7.8.7 | - | -
malonyl CoA-acyl carrier protein transacylase | H+ + holo[acp] + malonyl-CoA -> CoA + malonyl[acp] | cytosol | 2.3.1.39 | - | -